BUB1 (Homo sapiens): relations recorded in Comparative Toxicogenomics Database

BUB1 is affected by (-)-epigallocatechin 3-gallate [PMID 22079256]; 1-chloro-2,4-dinitrobenzene [PMID 17374397]; 17beta-estradiol [PMID 19167446, 19484750, 25210133]; 17beta-hydroxy-17-methylestra-4,9,11-trien-3-one [PMID 19318562]; 2,3,7,8-tetrachlorodibenzodioxine [PMID 22298810, 34747641]; 2-methylcholine [PMID 21179406]; 2-palmitoylglycerol [PMID 37199045]; 4-(ethoxymethylene)-2-phenyloxazol-5-one [PMID 17374397]; 5-aza-2'-deoxycytidine [PMID 23300844]; 5-fluorouracil [PMID 16709241, 19272435]; Copper [PMID 30911355]; Dasatinib [PMID 20579391]; FR900359 [PMID 37730182]; GW 4064 [PMID 31437187]; L-ascorbic acid [PMID 17639512]; Manganese [PMID 17175027]; Mercury [PMID 16823088]; N-Nitrosopyrrolidine [PMID 32234424]; N-methyl-4-phenylpyridinium [PMID 24810058]; PhIP [PMID 16120219]; Resveratrol [PMID 15767336, 19167446]; Zinc deficiency [PMID 18316168, 22171008]; acrolein [PMID 32699268]; acrylamide [PMID 32763439]; aflatoxin B1 [PMID 20106945, 27153756].
BUB1 is affected by aflatoxin M1 [PMID 30928695]; all-trans-retinoic acid [PMID 23724009, 33167477]; alpha-pinene [PMID 32699268]; antimycin A [PMID 33512557]; aristolochic acid A [PMID 33212167]; arsenite(3-) [PMID 22959463]; azathioprine [PMID 22623647]; benzo[a]pyrene [PMID 16120219, 17942131, 19770486, 20064835, 20106945, 21632981]; benzo[a]pyrene diol epoxide I [PMID 19150397, 20018196, 20382639]; bis(2-chloroethyl) sulfide [PMID 25102026]; bisphenol A [PMID 25181051, 26982218, 29275510, 30816183, 30903817, 32528016 and 2 more]; butan-1-ol [PMID 29432896]; cadmium atom [PMID 21120746, 24376830]; caffeine [PMID 21670593, 35688186]; calcitriol [PMID 21592394]; cannabidiol [PMID 36519830]; chelator [PMID 30911355]; chromium(6+) [PMID 21670593]; cisplatin [PMID 21858171, 23300844, 27594783]; cobalt dichloride [PMID 19320972, 19376846]; copper(II) sulfate [PMID 19549813]; coumestrol [PMID 19167446]; cryptolepine [PMID 16120219]; cyclosporin A [PMID 17942131, 20106945, 21632981, 25562108]; diallyl trisulfide [PMID 34995734].
BUB1 is affected by dicrotophos [PMID 28302478]; doxorubicin [PMID 29803840, 30031762]; ethyl methanesulfonate [PMID 23649840]; etoposide [PMID 16120219]; eugenol [PMID 17374397]; fluvastatin [PMID 16996129]; folic acid [PMID 24657277]; formaldehyde [PMID 23649840]; fulvestrant [PMID 19016759]; genistein [PMID 18847459]; geraniol [PMID 27683099]; hydrogen peroxide [PMID 23410634]; irinotecan [PMID 15956246]; leflunomide [PMID 28988120]; lucanthone [PMID 21148553]; malathion [PMID 16079077]; manganese(II) chloride [PMID 17175027]; menadione [PMID 20044591, 23410634]; methotrexate [PMID 24657277]; methyl methanesulfonate [PMID 23649840, 26011545]; methylmercury chloride [PMID 26272509, 34089799]; nickel atom [PMID 25583101]; nickel sulfate [PMID 17374397]; nocodazole [PMID 21670593]; ozone [PMID 32699268].
BUB1 is affected by palbociclib [PMID 22869556]; paracetamol [PMID 17942131, 22230336, 27761495, 29067470, 33387578]; perfluorononanoic acid [PMID 32588087]; picoxystrobin [PMID 33512557]; piroxicam [PMID 21858171]; potassium chromate [PMID 22079256]; propanal [PMID 26079696]; quercetin [PMID 17639512, 21632981, 23727915, 35688186]; rotenone [PMID 33512557]; silver(1+) nitrate [PMID 22831968]; sirolimus [PMID 19016759]; sodium arsenite [PMID 29301061, 29361514]; sulforaphane [PMID 31838189]; sunitinib [PMID 31533062]; tert-butyl hydroperoxide [PMID 23410634]; testosterone [PMID 21592394]; trichostatin A [PMID 24935251]; triclosan [PMID 30510588]; troglitazone [PMID 19140230]; tunicamycin [PMID 22378314, 29453283]; valproic acid [PMID 19101580, 23179753, 24935251, 27188386]; volatile organic compound [PMID 32699268]; vorinostat [PMID 27188386]; zoledronic acid [PMID 16996129].